Regulon: sucA regulon
Organism: Burkholderia sp. 383
Source: RegPrecise 3
Regulator type: RNA regulatory element
Size: 3 genes in 1 operons
Method: comparative genomics reconstruction; positions are relative to the first gene's start codon
Biological process: Tricarboxylic acid cycle
Regulator family: RF01070
Regulog: sucA - Burkholderia

Regulated operons:
Operon sucA-sucB-lpdA
  Element: CGCAATCCGCTAAAC... at -86 (score 83)
  sucA (Bcep18194_A4649): 2-oxoglutarate dehydrogenase E1 component (EC 1.2.4.2)
  sucB (Bcep18194_A4650): Dihydrolipoamide succinyltransferase component (E2) of 2-oxoglutarate dehydrogenase complex (EC 2.3.1.61)
  lpdA (Bcep18194_A4651): Dihydrolipoamide dehydrogenase of 2-oxoglutarate dehydrogenase (EC 1.8.1.4)
